MNXR151499: reaction in the MetaNetX namespace

Reaction: thiamine(1+) chloride [side 1] = thiamine(1+) chloride [side 2]
Mass and charge balanced. Transport between compartments.
Compounds:
- thiamine(1+) chloride (MNXM730136; chebi:33283), C12H17ClN4OS, charge 0, SMILES CC1=NC(N)=C(C[N+]2=CSC(CCO)=C2C)C=N1.[Cl-]

The same reaction in each source database:
- SABIO-RK 12167: Thiamin [inside] <=> Thiamin [outside]
